Adenosylcobalamin biosynthesis in Aliivibrio fischeri (strain MJ11) (Vibrio fischeri)

Class: Cofactor biosynthesis

Member: Cobyric acid synthase, gene cobQ (VFMJ11_A0326), UniProt B5ET63
  Function: Catalyzes amidations at positions B, D, E, and G on adenosylcobyrinic A,C-diamide. NH(2) groups are provided by glutamine, and one molecule of ATP is hydrogenolyzed for each amidation.
  Evidence for the pathway: by sequence model
